Curated chemical-gene interactions, Comparative Toxicogenomics Database
Organism: Mytilus galloprovincialis

The compound results in increased activity of protein:
- ACOX1 (PMID 16764481)

Compound: Polychlorinated Biphenyls (MeSH D011078)
